# Babuvirus coat protein
KEGG ortholog K27034
Symbol: gp1

## Functional classification
- KEGG Orthology (KO) > Not Included in Pathway or Brite > Unclassified: genetic information processing > Viral proteins
